azoxystrobin (part 3 of 3)
Rattus norvegicus, Comparative Toxicogenomics Database, MeSH C087670

- [azoxystrobin co-treated with 2-chloro-N-(4-chlorobiphenyl-2-yl)nicotinamide co-treated with Chlorpyrifos co-treated with Glyphosate co-treated with imidacloprid co-treated with Thiabendazole] results in decreased expression of PTPA mRNA (PMID 33854195)
- [azoxystrobin co-treated with 2-chloro-N-(4-chlorobiphenyl-2-yl)nicotinamide co-treated with Chlorpyrifos co-treated with Glyphosate co-treated with imidacloprid co-treated with Thiabendazole] results in increased expression of PUS10 mRNA (PMID 33854195)
- [azoxystrobin co-treated with 2-chloro-N-(4-chlorobiphenyl-2-yl)nicotinamide co-treated with Chlorpyrifos co-treated with Glyphosate co-treated with imidacloprid co-treated with Thiabendazole] results in increased expression of RABEP1 mRNA (PMID 33854195)
- [azoxystrobin co-treated with 2-chloro-N-(4-chlorobiphenyl-2-yl)nicotinamide co-treated with Chlorpyrifos co-treated with Glyphosate co-treated with imidacloprid co-treated with Thiabendazole] results in increased expression of RABL2 mRNA (PMID 33854195)
- [azoxystrobin co-treated with 2-chloro-N-(4-chlorobiphenyl-2-yl)nicotinamide co-treated with Chlorpyrifos co-treated with Glyphosate co-treated with imidacloprid co-treated with Thiabendazole] results in decreased methylation of RAMAC gene (PMID 33854195)
- [azoxystrobin co-treated with 2-chloro-N-(4-chlorobiphenyl-2-yl)nicotinamide co-treated with Chlorpyrifos co-treated with Glyphosate co-treated with imidacloprid co-treated with Thiabendazole] results in decreased expression of RANGAP1 mRNA (PMID 33854195)
- [azoxystrobin co-treated with 2-chloro-N-(4-chlorobiphenyl-2-yl)nicotinamide co-treated with Chlorpyrifos co-treated with Glyphosate co-treated with imidacloprid co-treated with Thiabendazole] results in decreased expression of RARS1 mRNA (PMID 33854195)
- [azoxystrobin co-treated with 2-chloro-N-(4-chlorobiphenyl-2-yl)nicotinamide co-treated with Chlorpyrifos co-treated with Glyphosate co-treated with imidacloprid co-treated with Thiabendazole] results in decreased expression of RBM14 mRNA (PMID 33854195)
- [azoxystrobin co-treated with 2-chloro-N-(4-chlorobiphenyl-2-yl)nicotinamide co-treated with Chlorpyrifos co-treated with Glyphosate co-treated with imidacloprid co-treated with Thiabendazole] results in increased expression of RBM3 mRNA (PMID 33854195)
- [azoxystrobin co-treated with 2-chloro-N-(4-chlorobiphenyl-2-yl)nicotinamide co-treated with Chlorpyrifos co-treated with Glyphosate co-treated with imidacloprid co-treated with Thiabendazole] results in decreased methylation of RBPMS gene (PMID 33854195)
- [azoxystrobin co-treated with 2-chloro-N-(4-chlorobiphenyl-2-yl)nicotinamide co-treated with Chlorpyrifos co-treated with Glyphosate co-treated with imidacloprid co-treated with Thiabendazole] results in increased expression of RESF1 mRNA (PMID 33854195)
- [azoxystrobin co-treated with 2-chloro-N-(4-chlorobiphenyl-2-yl)nicotinamide co-treated with Chlorpyrifos co-treated with Glyphosate co-treated with imidacloprid co-treated with Thiabendazole] results in increased expression of REV1 mRNA (PMID 33854195)
- [azoxystrobin co-treated with 2-chloro-N-(4-chlorobiphenyl-2-yl)nicotinamide co-treated with Chlorpyrifos co-treated with Glyphosate co-treated with imidacloprid co-treated with Thiabendazole] results in increased expression of RFX7 mRNA (PMID 33854195)
- [azoxystrobin co-treated with 2-chloro-N-(4-chlorobiphenyl-2-yl)nicotinamide co-treated with Chlorpyrifos co-treated with Glyphosate co-treated with imidacloprid co-treated with Thiabendazole] results in decreased methylation of RGCC gene (PMID 33854195)
- [azoxystrobin co-treated with 2-chloro-N-(4-chlorobiphenyl-2-yl)nicotinamide co-treated with Chlorpyrifos co-treated with Glyphosate co-treated with imidacloprid co-treated with Thiabendazole] results in decreased expression of RGS16 mRNA (PMID 33854195)
- [azoxystrobin co-treated with 2-chloro-N-(4-chlorobiphenyl-2-yl)nicotinamide co-treated with Chlorpyrifos co-treated with Glyphosate co-treated with imidacloprid co-treated with Thiabendazole] results in increased expression of RHOBTB3 mRNA (PMID 33854195)
- [azoxystrobin co-treated with 2-chloro-N-(4-chlorobiphenyl-2-yl)nicotinamide co-treated with Chlorpyrifos co-treated with Glyphosate co-treated with imidacloprid co-treated with Thiabendazole] results in increased methylation of RNASE10 gene (PMID 33854195)
- [azoxystrobin co-treated with 2-chloro-N-(4-chlorobiphenyl-2-yl)nicotinamide co-treated with Chlorpyrifos co-treated with Glyphosate co-treated with imidacloprid co-treated with Thiabendazole] results in decreased methylation of RND3 gene (PMID 33854195)
- [azoxystrobin co-treated with 2-chloro-N-(4-chlorobiphenyl-2-yl)nicotinamide co-treated with Chlorpyrifos co-treated with Glyphosate co-treated with imidacloprid co-treated with Thiabendazole] results in increased expression of RND3 mRNA (PMID 33854195)
- [azoxystrobin co-treated with 2-chloro-N-(4-chlorobiphenyl-2-yl)nicotinamide co-treated with Chlorpyrifos co-treated with Glyphosate co-treated with imidacloprid co-treated with Thiabendazole] results in decreased expression of RORC mRNA (PMID 33854195)
- [azoxystrobin co-treated with 2-chloro-N-(4-chlorobiphenyl-2-yl)nicotinamide co-treated with Chlorpyrifos co-treated with Glyphosate co-treated with imidacloprid co-treated with Thiabendazole] results in increased methylation of RXYLT1 gene (PMID 33854195)
- [azoxystrobin co-treated with 2-chloro-N-(4-chlorobiphenyl-2-yl)nicotinamide co-treated with Chlorpyrifos co-treated with Glyphosate co-treated with imidacloprid co-treated with Thiabendazole] results in decreased methylation of SALL4 gene (PMID 33854195)
- [azoxystrobin co-treated with 2-chloro-N-(4-chlorobiphenyl-2-yl)nicotinamide co-treated with Chlorpyrifos co-treated with Glyphosate co-treated with imidacloprid co-treated with Thiabendazole] results in decreased expression of SARDH mRNA (PMID 33854195)
- [azoxystrobin co-treated with 2-chloro-N-(4-chlorobiphenyl-2-yl)nicotinamide co-treated with Chlorpyrifos co-treated with Glyphosate co-treated with imidacloprid co-treated with Thiabendazole] results in increased expression of SCNN1A mRNA (PMID 33854195)
- [azoxystrobin co-treated with 2-chloro-N-(4-chlorobiphenyl-2-yl)nicotinamide co-treated with Chlorpyrifos co-treated with Glyphosate co-treated with imidacloprid co-treated with Thiabendazole] results in increased expression of SDR42E1 mRNA (PMID 33854195)
- [azoxystrobin co-treated with 2-chloro-N-(4-chlorobiphenyl-2-yl)nicotinamide co-treated with Chlorpyrifos co-treated with Glyphosate co-treated with imidacloprid co-treated with Thiabendazole] results in decreased expression of SERPINA1 mRNA (PMID 33854195)
- [azoxystrobin co-treated with 2-chloro-N-(4-chlorobiphenyl-2-yl)nicotinamide co-treated with Chlorpyrifos co-treated with Glyphosate co-treated with imidacloprid co-treated with Thiabendazole] results in decreased expression of SESN2 mRNA (PMID 33854195)
- [azoxystrobin co-treated with 2-chloro-N-(4-chlorobiphenyl-2-yl)nicotinamide co-treated with Chlorpyrifos co-treated with Glyphosate co-treated with imidacloprid co-treated with Thiabendazole] results in decreased expression of SETD6 mRNA (PMID 33854195)
- [azoxystrobin co-treated with 2-chloro-N-(4-chlorobiphenyl-2-yl)nicotinamide co-treated with Chlorpyrifos co-treated with Glyphosate co-treated with imidacloprid co-treated with Thiabendazole] results in increased methylation of SFRP2 gene (PMID 33854195)
- [azoxystrobin co-treated with 2-chloro-N-(4-chlorobiphenyl-2-yl)nicotinamide co-treated with Chlorpyrifos co-treated with Glyphosate co-treated with imidacloprid co-treated with Thiabendazole] results in increased expression of SH3BP2 mRNA (PMID 33854195)
- [azoxystrobin co-treated with 2-chloro-N-(4-chlorobiphenyl-2-yl)nicotinamide co-treated with Chlorpyrifos co-treated with Glyphosate co-treated with imidacloprid co-treated with Thiabendazole] results in decreased expression of SIGIRR mRNA (PMID 33854195)
- [azoxystrobin co-treated with 2-chloro-N-(4-chlorobiphenyl-2-yl)nicotinamide co-treated with Chlorpyrifos co-treated with Glyphosate co-treated with imidacloprid co-treated with Thiabendazole] results in increased expression of SIK2 mRNA (PMID 33854195)
- [azoxystrobin co-treated with 2-chloro-N-(4-chlorobiphenyl-2-yl)nicotinamide co-treated with Chlorpyrifos co-treated with Glyphosate co-treated with imidacloprid co-treated with Thiabendazole] results in increased expression of SLC12A6 mRNA (PMID 33854195)
- [azoxystrobin co-treated with 2-chloro-N-(4-chlorobiphenyl-2-yl)nicotinamide co-treated with Chlorpyrifos co-treated with Glyphosate co-treated with imidacloprid co-treated with Thiabendazole] results in increased expression of SLC20A1 mRNA (PMID 33854195)
- [azoxystrobin co-treated with 2-chloro-N-(4-chlorobiphenyl-2-yl)nicotinamide co-treated with Chlorpyrifos co-treated with Glyphosate co-treated with imidacloprid co-treated with Thiabendazole] results in decreased expression of SLC25A39 mRNA (PMID 33854195)
- [azoxystrobin co-treated with 2-chloro-N-(4-chlorobiphenyl-2-yl)nicotinamide co-treated with Chlorpyrifos co-treated with Glyphosate co-treated with imidacloprid co-treated with Thiabendazole] results in increased expression of SLC26A6 mRNA (PMID 33854195)
- [azoxystrobin co-treated with 2-chloro-N-(4-chlorobiphenyl-2-yl)nicotinamide co-treated with Chlorpyrifos co-treated with Glyphosate co-treated with imidacloprid co-treated with Thiabendazole] results in decreased expression of SLC37A2 mRNA (PMID 33854195)
- [azoxystrobin co-treated with 2-chloro-N-(4-chlorobiphenyl-2-yl)nicotinamide co-treated with Chlorpyrifos co-treated with Glyphosate co-treated with imidacloprid co-treated with Thiabendazole] results in decreased methylation of SLK gene (PMID 33854195)
- [azoxystrobin co-treated with 2-chloro-N-(4-chlorobiphenyl-2-yl)nicotinamide co-treated with Chlorpyrifos co-treated with Glyphosate co-treated with imidacloprid co-treated with Thiabendazole] results in increased expression of SMAD7 mRNA (PMID 33854195)
- [azoxystrobin co-treated with 2-chloro-N-(4-chlorobiphenyl-2-yl)nicotinamide co-treated with Chlorpyrifos co-treated with Glyphosate co-treated with imidacloprid co-treated with Thiabendazole] results in decreased methylation of SMPX gene (PMID 33854195)
- [azoxystrobin co-treated with 2-chloro-N-(4-chlorobiphenyl-2-yl)nicotinamide co-treated with Chlorpyrifos co-treated with Glyphosate co-treated with imidacloprid co-treated with Thiabendazole] results in decreased expression of SNRNP200 mRNA (PMID 33854195)
- [azoxystrobin co-treated with 2-chloro-N-(4-chlorobiphenyl-2-yl)nicotinamide co-treated with Chlorpyrifos co-treated with Glyphosate co-treated with imidacloprid co-treated with Thiabendazole] results in increased expression of SNX4 mRNA (PMID 33854195)
- [azoxystrobin co-treated with 2-chloro-N-(4-chlorobiphenyl-2-yl)nicotinamide co-treated with Chlorpyrifos co-treated with Glyphosate co-treated with imidacloprid co-treated with Thiabendazole] results in increased expression of SOCS3 mRNA (PMID 33854195)
- [azoxystrobin co-treated with 2-chloro-N-(4-chlorobiphenyl-2-yl)nicotinamide co-treated with Chlorpyrifos co-treated with Glyphosate co-treated with imidacloprid co-treated with Thiabendazole] results in decreased expression of SOD3 mRNA (PMID 33854195)
- [azoxystrobin co-treated with 2-chloro-N-(4-chlorobiphenyl-2-yl)nicotinamide co-treated with Chlorpyrifos co-treated with Glyphosate co-treated with imidacloprid co-treated with Thiabendazole] results in increased methylation of SOHLH1 gene (PMID 33854195)
- [azoxystrobin co-treated with 2-chloro-N-(4-chlorobiphenyl-2-yl)nicotinamide co-treated with Chlorpyrifos co-treated with Glyphosate co-treated with imidacloprid co-treated with Thiabendazole] results in increased expression of SPAG1 mRNA (PMID 33854195)
- [azoxystrobin co-treated with 2-chloro-N-(4-chlorobiphenyl-2-yl)nicotinamide co-treated with Chlorpyrifos co-treated with Glyphosate co-treated with imidacloprid co-treated with Thiabendazole] results in decreased methylation of SRD5A2 gene (PMID 33854195)
- [azoxystrobin co-treated with 2-chloro-N-(4-chlorobiphenyl-2-yl)nicotinamide co-treated with Chlorpyrifos co-treated with Glyphosate co-treated with imidacloprid co-treated with Thiabendazole] results in increased expression of SRRM2 mRNA (PMID 33854195)
- [azoxystrobin co-treated with 2-chloro-N-(4-chlorobiphenyl-2-yl)nicotinamide co-treated with Chlorpyrifos co-treated with Glyphosate co-treated with imidacloprid co-treated with Thiabendazole] results in increased expression of SRSF5 mRNA (PMID 33854195)
- [azoxystrobin co-treated with 2-chloro-N-(4-chlorobiphenyl-2-yl)nicotinamide co-treated with Chlorpyrifos co-treated with Glyphosate co-treated with imidacloprid co-treated with Thiabendazole] results in increased expression of STARD9 mRNA (PMID 33854195)
- [azoxystrobin co-treated with 2-chloro-N-(4-chlorobiphenyl-2-yl)nicotinamide co-treated with Chlorpyrifos co-treated with Glyphosate co-treated with imidacloprid co-treated with Thiabendazole] results in decreased expression of SUSD2 mRNA (PMID 33854195)
- [azoxystrobin co-treated with 2-chloro-N-(4-chlorobiphenyl-2-yl)nicotinamide co-treated with Chlorpyrifos co-treated with Glyphosate co-treated with imidacloprid co-treated with Thiabendazole] results in decreased expression of SYMPK mRNA (PMID 33854195)
- [azoxystrobin co-treated with 2-chloro-N-(4-chlorobiphenyl-2-yl)nicotinamide co-treated with Chlorpyrifos co-treated with Glyphosate co-treated with imidacloprid co-treated with Thiabendazole] results in decreased expression of TAT mRNA (PMID 33854195)
- [azoxystrobin co-treated with 2-chloro-N-(4-chlorobiphenyl-2-yl)nicotinamide co-treated with Chlorpyrifos co-treated with Glyphosate co-treated with imidacloprid co-treated with Thiabendazole] results in increased expression of TDP2 mRNA (PMID 33854195)
- [azoxystrobin co-treated with 2-chloro-N-(4-chlorobiphenyl-2-yl)nicotinamide co-treated with Chlorpyrifos co-treated with Glyphosate co-treated with imidacloprid co-treated with Thiabendazole] results in increased expression of TEAD2 mRNA (PMID 33854195)
- [azoxystrobin co-treated with 2-chloro-N-(4-chlorobiphenyl-2-yl)nicotinamide co-treated with Chlorpyrifos co-treated with Glyphosate co-treated with imidacloprid co-treated with Thiabendazole] results in decreased expression of TECR mRNA (PMID 33854195)
- [azoxystrobin co-treated with 2-chloro-N-(4-chlorobiphenyl-2-yl)nicotinamide co-treated with Chlorpyrifos co-treated with Glyphosate co-treated with imidacloprid co-treated with Thiabendazole] results in increased expression of TGDS mRNA (PMID 33854195)
- [azoxystrobin co-treated with 2-chloro-N-(4-chlorobiphenyl-2-yl)nicotinamide co-treated with Chlorpyrifos co-treated with Glyphosate co-treated with imidacloprid co-treated with Thiabendazole] results in decreased expression of TGFBI mRNA (PMID 33854195)
- [azoxystrobin co-treated with 2-chloro-N-(4-chlorobiphenyl-2-yl)nicotinamide co-treated with Chlorpyrifos co-treated with Glyphosate co-treated with imidacloprid co-treated with Thiabendazole] results in increased expression of TJAP1 mRNA (PMID 33854195)
- [azoxystrobin co-treated with 2-chloro-N-(4-chlorobiphenyl-2-yl)nicotinamide co-treated with Chlorpyrifos co-treated with Glyphosate co-treated with imidacloprid co-treated with Thiabendazole] results in decreased expression of TKT mRNA (PMID 33854195)
- [azoxystrobin co-treated with 2-chloro-N-(4-chlorobiphenyl-2-yl)nicotinamide co-treated with Chlorpyrifos co-treated with Glyphosate co-treated with imidacloprid co-treated with Thiabendazole] results in decreased expression of TMBIM6 mRNA (PMID 33854195)
- [azoxystrobin co-treated with 2-chloro-N-(4-chlorobiphenyl-2-yl)nicotinamide co-treated with Chlorpyrifos co-treated with Glyphosate co-treated with imidacloprid co-treated with Thiabendazole] results in increased expression of TMEM268 mRNA (PMID 33854195)
- [azoxystrobin co-treated with 2-chloro-N-(4-chlorobiphenyl-2-yl)nicotinamide co-treated with Chlorpyrifos co-treated with Glyphosate co-treated with imidacloprid co-treated with Thiabendazole] results in decreased expression of TMT1B mRNA (PMID 33854195)
- [azoxystrobin co-treated with 2-chloro-N-(4-chlorobiphenyl-2-yl)nicotinamide co-treated with Chlorpyrifos co-treated with Glyphosate co-treated with imidacloprid co-treated with Thiabendazole] results in increased expression of TNFAIP2 mRNA (PMID 33854195)
- [azoxystrobin co-treated with 2-chloro-N-(4-chlorobiphenyl-2-yl)nicotinamide co-treated with Chlorpyrifos co-treated with Glyphosate co-treated with imidacloprid co-treated with Thiabendazole] results in decreased expression of TOR3A mRNA (PMID 33854195)
- [azoxystrobin co-treated with 2-chloro-N-(4-chlorobiphenyl-2-yl)nicotinamide co-treated with Chlorpyrifos co-treated with Glyphosate co-treated with imidacloprid co-treated with Thiabendazole] results in increased expression of TRAF3IP2 mRNA (PMID 33854195)
- [azoxystrobin co-treated with 2-chloro-N-(4-chlorobiphenyl-2-yl)nicotinamide co-treated with Chlorpyrifos co-treated with Glyphosate co-treated with imidacloprid co-treated with Thiabendazole] results in increased expression of TRAFD1 mRNA (PMID 33854195)
- [azoxystrobin co-treated with 2-chloro-N-(4-chlorobiphenyl-2-yl)nicotinamide co-treated with Chlorpyrifos co-treated with Glyphosate co-treated with imidacloprid co-treated with Thiabendazole] results in increased expression of TRIM34 mRNA (PMID 33854195)
- [azoxystrobin co-treated with 2-chloro-N-(4-chlorobiphenyl-2-yl)nicotinamide co-treated with Chlorpyrifos co-treated with Glyphosate co-treated with imidacloprid co-treated with Thiabendazole] results in decreased expression of TSC22D3 mRNA (PMID 33854195)
- [azoxystrobin co-treated with 2-chloro-N-(4-chlorobiphenyl-2-yl)nicotinamide co-treated with Chlorpyrifos co-treated with Glyphosate co-treated with imidacloprid co-treated with Thiabendazole] results in increased expression of UBA3 mRNA (PMID 33854195)
- [azoxystrobin co-treated with 2-chloro-N-(4-chlorobiphenyl-2-yl)nicotinamide co-treated with Chlorpyrifos co-treated with Glyphosate co-treated with imidacloprid co-treated with Thiabendazole] results in decreased expression of UBB mRNA (PMID 33854195)
- [azoxystrobin co-treated with 2-chloro-N-(4-chlorobiphenyl-2-yl)nicotinamide co-treated with Chlorpyrifos co-treated with Glyphosate co-treated with imidacloprid co-treated with Thiabendazole] results in decreased expression of UBC mRNA (PMID 33854195)
- [azoxystrobin co-treated with 2-chloro-N-(4-chlorobiphenyl-2-yl)nicotinamide co-treated with Chlorpyrifos co-treated with Glyphosate co-treated with imidacloprid co-treated with Thiabendazole] results in increased expression of UCKL1 mRNA (PMID 33854195)
- [azoxystrobin co-treated with 2-chloro-N-(4-chlorobiphenyl-2-yl)nicotinamide co-treated with Chlorpyrifos co-treated with Glyphosate co-treated with imidacloprid co-treated with Thiabendazole] results in decreased expression of UNC45A mRNA (PMID 33854195)
- [azoxystrobin co-treated with 2-chloro-N-(4-chlorobiphenyl-2-yl)nicotinamide co-treated with Chlorpyrifos co-treated with Glyphosate co-treated with imidacloprid co-treated with Thiabendazole] results in decreased expression of UOX mRNA (PMID 33854195)
- [azoxystrobin co-treated with 2-chloro-N-(4-chlorobiphenyl-2-yl)nicotinamide co-treated with Chlorpyrifos co-treated with Glyphosate co-treated with imidacloprid co-treated with Thiabendazole] results in decreased expression of USP2 mRNA (PMID 33854195)
- [azoxystrobin co-treated with 2-chloro-N-(4-chlorobiphenyl-2-yl)nicotinamide co-treated with Chlorpyrifos co-treated with Glyphosate co-treated with imidacloprid co-treated with Thiabendazole] results in increased expression of USP40 mRNA (PMID 33854195)
- [azoxystrobin co-treated with 2-chloro-N-(4-chlorobiphenyl-2-yl)nicotinamide co-treated with Chlorpyrifos co-treated with Glyphosate co-treated with imidacloprid co-treated with Thiabendazole] results in increased expression of VEGFA mRNA (PMID 33854195)
- [azoxystrobin co-treated with 2-chloro-N-(4-chlorobiphenyl-2-yl)nicotinamide co-treated with Chlorpyrifos co-treated with Glyphosate co-treated with imidacloprid co-treated with Thiabendazole] results in decreased expression of VNN3 mRNA (PMID 33854195)
- [azoxystrobin co-treated with 2-chloro-N-(4-chlorobiphenyl-2-yl)nicotinamide co-treated with Chlorpyrifos co-treated with Glyphosate co-treated with imidacloprid co-treated with Thiabendazole] results in decreased expression of VTN mRNA (PMID 33854195)
- [azoxystrobin co-treated with 2-chloro-N-(4-chlorobiphenyl-2-yl)nicotinamide co-treated with Chlorpyrifos co-treated with Glyphosate co-treated with imidacloprid co-treated with Thiabendazole] results in decreased methylation of WDR11 gene (PMID 33854195)
- [azoxystrobin co-treated with 2-chloro-N-(4-chlorobiphenyl-2-yl)nicotinamide co-treated with Chlorpyrifos co-treated with Glyphosate co-treated with imidacloprid co-treated with Thiabendazole] results in decreased expression of WEE1 mRNA (PMID 33854195)
- [azoxystrobin co-treated with 2-chloro-N-(4-chlorobiphenyl-2-yl)nicotinamide co-treated with Chlorpyrifos co-treated with Glyphosate co-treated with imidacloprid co-treated with Thiabendazole] results in increased methylation of WFDC9 gene (PMID 33854195)
- [azoxystrobin co-treated with 2-chloro-N-(4-chlorobiphenyl-2-yl)nicotinamide co-treated with Chlorpyrifos co-treated with Glyphosate co-treated with imidacloprid co-treated with Thiabendazole] results in decreased methylation of YOD1 gene (PMID 33854195)
- [azoxystrobin co-treated with 2-chloro-N-(4-chlorobiphenyl-2-yl)nicotinamide co-treated with Chlorpyrifos co-treated with Glyphosate co-treated with imidacloprid co-treated with Thiabendazole] results in increased expression of ZFC3H1 mRNA (PMID 33854195)
- [azoxystrobin co-treated with 2-chloro-N-(4-chlorobiphenyl-2-yl)nicotinamide co-treated with Chlorpyrifos co-treated with Glyphosate co-treated with imidacloprid co-treated with Thiabendazole] results in increased expression of ZFP280D mRNA (PMID 33854195)
- [azoxystrobin co-treated with 2-chloro-N-(4-chlorobiphenyl-2-yl)nicotinamide co-treated with Chlorpyrifos co-treated with Glyphosate co-treated with imidacloprid co-treated with Thiabendazole] results in increased expression of ZFP36L2 mRNA (PMID 33854195)
- [azoxystrobin co-treated with 2-chloro-N-(4-chlorobiphenyl-2-yl)nicotinamide co-treated with Chlorpyrifos co-treated with Glyphosate co-treated with imidacloprid co-treated with Thiabendazole] results in increased expression of ZFP422 mRNA (PMID 33854195)
- [azoxystrobin co-treated with 2-chloro-N-(4-chlorobiphenyl-2-yl)nicotinamide co-treated with Chlorpyrifos co-treated with Glyphosate co-treated with imidacloprid co-treated with Thiabendazole] results in increased expression of ZFP455 mRNA (PMID 33854195)
- [azoxystrobin co-treated with 2-chloro-N-(4-chlorobiphenyl-2-yl)nicotinamide co-treated with Chlorpyrifos co-treated with Glyphosate co-treated with imidacloprid co-treated with Thiabendazole] results in increased expression of ZFP598 mRNA (PMID 33854195)
- [azoxystrobin co-treated with 2-chloro-N-(4-chlorobiphenyl-2-yl)nicotinamide co-treated with Chlorpyrifos co-treated with Glyphosate co-treated with imidacloprid co-treated with Thiabendazole] results in increased expression of ZMYM3 mRNA (PMID 33854195)
- [azoxystrobin co-treated with 2-chloro-N-(4-chlorobiphenyl-2-yl)nicotinamide co-treated with Chlorpyrifos co-treated with Glyphosate co-treated with imidacloprid co-treated with Thiabendazole] results in increased expression of ZMYM6 mRNA (PMID 33854195)
- [azoxystrobin co-treated with 2-chloro-N-(4-chlorobiphenyl-2-yl)nicotinamide co-treated with Chlorpyrifos co-treated with Glyphosate co-treated with imidacloprid co-treated with Thiabendazole] results in increased expression of ZRANB2 mRNA (PMID 33854195)

Effects on cell and tissue processes:
- azoxystrobin results in decreased cellular respiration, in Muscle Fibers, Skeletal, Cell Line (PMID 24726979)
- azoxystrobin results in increased glucose catabolic process, in Muscle Fibers, Skeletal, Cell Line, Mitochondria (PMID 24726979)
- azoxystrobin results in increased glucose import, in Muscle Fibers, Skeletal, Cell Line (PMID 24726979)
- dorsomorphin inhibits the reaction [azoxystrobin results in increased glucose import], in Muscle Fibers, Skeletal, Cell Line (PMID 24726979)
- INS1 protein promotes the reaction [azoxystrobin results in increased glucose import], in 3T3-L1 Cells (PMID 24726979)
- azoxystrobin results in increased palmitic acid catabolic process, in Muscle Fibers, Skeletal, Cell Line, Mitochondria (PMID 24726979)
- azoxystrobin results in increased positive regulation of cytosolic calcium ion concentration, in Thymocytes (PMID 30629953)
- Calcium deficiency inhibits the reaction [azoxystrobin results in increased positive regulation of cytosolic calcium ion concentration], in Thymocytes (PMID 30629953)
- [azoxystrobin co-treated with Quinine] results in increased positive regulation of membrane depolarization, in Thymocytes, Cell Membrane (PMID 30629953)
- azoxystrobin results in increased positive regulation of membrane hyperpolarization, in Thymocytes, Cell Membrane (PMID 30629953)
- Calcium deficiency inhibits the reaction [azoxystrobin results in increased positive regulation of membrane hyperpolarization], in Thymocytes, Cell Membrane (PMID 30629953)
- Charybdotoxin inhibits the reaction [azoxystrobin results in increased positive regulation of membrane hyperpolarization], in Thymocytes, Cell Membrane (PMID 30629953)
- azoxystrobin results in decreased ubiquinol-cytochrome-c reductase activity, in Liver, Mitochondria (PMID 24726979)
